Complex: NF-kappaB DNA-binding transcription factor complex, p52/c-Rel
Organism: Homo sapiens
Complex Portal accession: CPX-5830
Assembly: Heterodimer

Transcription factor that binds at kappa-B sites in the DNA of it target genes where it acts as a transcriptional activator. Present in almost all cell types and is the endpoint of a series of signal transduction events that are initiated by a vast array of stimuli related to many biological processes such as inflammation, immunity, differentiation, cell growth, tumorigenesis and apoptosis.

Properties: The NF-kappaB family consists of five proteins: p65 (RELA), RelB (RELB), c-Rel(REL), p50 (NFKB1), and p52 (NFKB2). Unlike the other subunits, NFKB1 and NFKB2 are synthesized as precursors (p105 and p100) which are proteolytically cleaved to p50 and p52, respectively. The NF-kappaB subunits, which form homo- and hetero-dimers via RHD domains, are kept inactive in the cytoplasm by inhibitor of kappaB proteins (IkappaB); phosphorylation and degradation of IkappaB through activation of the NF-kappaB signalling pathway leads to the translocation of NF-kappaB dimers into the nucleus.

Gene Ontology: positive regulation of transcription by RNA polymerase II (GO:0045944); NF-kappaB complex (GO:0071159); RNA polymerase II transcription regulatory region sequence-specific DNA binding (GO:0000977)

Components:
NFKB2 processed chain (Nuclear factor NF-kappa-B p100 subunit, UniProt Q00653-PRO_0000030322), 1 copy
REL (Proto-oncogene c-Rel, UniProt Q04864), 1 copy

Evidence: biological system reconstruction evidence based on inference from background scientific knowledge used in manual assertion (ECO:0005547)
References: PMID 30205516, PMID 17072323